Reaction: Pyruvate + Pyridoxamine phosphate <-> Pyridoxal phosphate + D-Alanine (SABIO-RK)

Rhizobium loti: pyridoxamine---pyruvate transaminase (EC 2.6.1.30), ppaT (Q988B8). Source: Crystal structure of pyridoxamine-pyruvate aminotransferase from Mesorhizobium loti MAFF303099 (PMID 17989071).
  - Pyruvate + Pyridoxamine phosphate => D-Alanine + Pyridoxal phosphate
  values for mutant E68A, pH 9.0, 30.0 °C: Km(Pyridoxamine phosphate) 0.0034 M, kcat(Pyridoxamine phosphate) 0.22 s^-1, kcat/Km(Pyridoxamine phosphate) 65 M^-1 s^-1
  values for mutant E68G, pH 9.0, 30.0 °C: kcat(Pyridoxamine phosphate) 0.062 s^-1
Treponema denticola: pyridoxamine-phosphate transaminase (EC 2.6.1.54).
  - Pyridoxal phosphate + D-Alanine => Pyridoxamine phosphate + Pyruvate; rate law Michaelis-Menten; recombinant; pH 7.4, 25 °C; concentration(unknown compound) 4e-06 M, Km(D-Alanine) 0.0099 ± 0.0005 M, kcat 0.0001 ± 1e-05 s^-1, concentration(D-Alanine) 0.005 to 0.2 M, kcat/Km(D-Alanine) 0.01 ± 0.001 M^-1 s^-1